Pathway figure: Simplified schematic of RA signaling pathway
Paper: Identification of influential proteins in the classical retinoic acid signaling pathway. Hamed Ghaffari, et al. Theor Biol Med Model. 2018;15:16. PMC6190658, F1
Automatic matches of the figure's words to Mus musculus gene names (unchecked): Crabp1, Crabp2, It

Caption: Simplified schematic of RA signaling pathway. CRABP1 is shown in green, while CRABP2 is shown in blue. Red circles, gray ellipsoids and yellow hexagons represent RA molecules, CYP enzymes and RAR molecules, respectively
